Lce1a2 (MGI:MGI:1920972)
GO-CAM causal activity model. Organism: Mus musculus.

Annotated activities:
- Lce1a2 has identical protein binding; input Lce1a2 [physical interaction: PMID 11591653]
- Lce1a2 has protein binding [physical interaction: PMID 11591653]
- Lce1a2 has protein binding; input Lce1g [physical interaction: PMID 11591653]
- Lce1a2 has protein binding; input Krtap4-6 [physical interaction: PMID 11591653]